NSL histone acetyltransferase
Type: complex
Organism: Homo sapiens
Identifier: SIGNOR-C413
Members: OGT, HCFC1, WDR5, KANSL1, MCRS1, PHF20, KAT8, KANSL2, KANSL3

Targets:
NSL histone acetyltransferase (complex) down-regulates the activity of H4C1 by acetylation at Lys17, Lys6, Lys9. PMID 20018852